MNXR183299: reaction in the MetaNetX namespace

Reaction: thiosulfate (MNXM1094289) + 8 Cytochrome c3 (MNXM731953) + 5 H2O (WATER) = 11 H(+) (MNXM1) + 2 sulfate (MNXM58) + 8 Cytochrome c2 (MNXM731962)
Mass and charge balanced.

The same reaction in each source database:
- ModelSEED rxn40040: 5 H2O + 8 Cytochrome c3+ + H2S2O3 = 2 Sulfate + 11 H+ + 8 Cytochrome c2+
